Enzyme: L-2-hydroxycarboxylate dehydrogenase [NAD(P)+]
EC 1.1.1.375
Class: Oxidoreductases > Acting on the CH-OH group of donors > With NAD+ or NADP+ as acceptor
Systematic name: (2S)-2-hydroxycarboxylate:NAD(P)+ oxidoreductase
Also called: MdhII; lactate/malate dehydrogenase

[Reaction]
* a (2S)-2-hydroxycarboxylate + NAD(P)+ = a 2-oxocarboxylate + NAD(P)H + H+

[Reactions in KEGG]
* (S)-2-Hydroxyacid + NAD+ <=> 2-Oxo acid + NADH + H+ (R10189)
* (S)-2-Hydroxyacid + NADP+ <=> 2-Oxo acid + NADPH + H+ (R10786)

[Substrates]
* (2S)-2-hydroxycarboxylate; NAD+; NADP+

[Products]
* 2-oxocarboxylate; NADH; NADPH; H+

[Comment]
* The enzyme from the archaeon Methanocaldococcus jannaschii catalyses the reversible oxidation of (2R)-3-sulfolactate and (S)-malate to 3-sulfopyruvate and oxaloacetate, respectively (note that (2R)-3-sulfolactate has the same stereochemical configuration as (2S)-2-hydroxycarboxylates) [1]. The enzyme can use both NADH and NADPH, although activity is higher with NADPH [1-3]. The oxidation of (2R)-3-sulfolactate was observed only in the presence of NADP+ [1]. The same organism also possesses an NAD+-specific enzyme with similar activity, cf. EC 1.1.1.337, L-2-hydroxycarboxylate dehydrogenase (NAD+).

[History]
* EC 1.1.1.375 created 2014

[References]
* Graupner M et al. Identification of an archaeal 2-hydroxy acid dehydrogenase catalyzing reactions involved in coenzyme biosynthesis in methanoarchaea. J Bacteriol 182:3688-92 (2000) PMID:10850983
* Lee BI et al. Crystal structure of the MJ0490 gene product of the hyperthermophilic archaebacterium Methanococcus jannaschii, a novel member of the lactate/malate family of dehydrogenases. J Mol Biol 307:1351-62 (2001) PMID:11292347
* Madern D. The putative L-lactate dehydrogenase from Methanococcus jannaschii is an NADPH-dependent L-malate dehydrogenase. Mol Microbiol 37:1515-20 (2000) PMID:10998181
